MNXR194663: reaction in the MetaNetX namespace

Reaction: pisiferate + 3 oxidized [NADPH--hemoprotein reductase] + 4 H2O = 3 reduced [NADPH--hemoprotein reductase] + ferruginol + 3 O2
Not balanced or not checked.
Compounds:
- pisiferate (MNXM100790; chebi:167487), C20H27O3, charge -1, SMILES CC(C)C1=CC2=C(C=C1O)[C@@]1(C(=O)[O-])CCCC(C)(C)[C@@H]1CC2
- oxidized [NADPH--hemoprotein reductase] (MNXM1090406; rheaG:11965)
- H2O (WATER; mnx:WATER), H2O, charge 0, SMILES [H]O[H]
- reduced [NADPH--hemoprotein reductase] (MNXM1090405; rheaG:11964)
- ferruginol (MNXM53319; chebi:78274), C20H30O, charge 0, SMILES CC(C)C1=C(O)C=C2C(=C1)CC[C@H]1C(C)(C)CCC[C@]21C
- O2 (MNXM735438; chebi:15379), O2, charge 0, SMILES O=O

The same reaction in each source database:
- Rhea 66804: ferruginol + 3 reduced [NADPH--hemoprotein reductase] + 3 O2 = pisiferate + 3 oxidized [NADPH--hemoprotein reductase] + 4 H2O + 4 H(+)
